CYP51A1 (Homo sapiens): relations recorded in Recon X
Pathway Commons derived these pairs by rule from the database's reactions. Any PMIDs belong to those reactions, and may not test the pair.

CYP51A1 catalyses a step that follows the step catalysed by PGD [PMID 4382012, 7419607, 8978909, 13575411, 16756494]; RBKS [PMID 7419607, 15234337, 16756494]; RPE [PMID 4382012, 7419607, 13575411, 16756494]; RPIA [PMID 7419607, 16756494].
CYP51A1 catalyses a step that precedes the step catalysed by RPE [PMID 4382012, 7419607, 13575411, 16756494]; RPIA [PMID 7419607, 16756494].
CYP51A1 controls transport of the chemical alpha-D-ribofuranose 5-phosphate [PMID 7419607, 16756494].